Pathway: (R)-pantothenate biosynthesis
Organism: Campylobacter jejuni subsp. jejuni serotype O:6 (strain 81116 / NCTC 11828)

Class: Cofactor biosynthesis

Sub-pathway: (R)-pantoate from 3-methyl-2-oxobutanoate
Step 1 of 2: 3-methyl-2-oxobutanoate hydroxymethyltransferase, gene panB (C8J_0275), UniProt A8FK87, EC 2.1.2.11
  (6R)-5,10-methylene-5,6,7,8-tetrahydrofolate + 3-methyl-2-oxobutanoate + H2O = 2-dehydropantoate + (6S)-5,6,7,8-tetrahydrofolate [RHEA:11824]
  Cofactors: Mg(2+)
  Location: Cytoplasm
  Evidence for the pathway: by sequence model

Sub-pathway: beta-alanine from L-aspartate
Step 1 of 1: Aspartate 1-decarboxylase, gene panD (C8J_0273), UniProt A8FK85, EC 4.1.1.11
  L-aspartate + H(+) = beta-alanine + CO2 [RHEA:19497]
  Cofactors: pyruvate
  Location: Cytoplasm
  Function: Catalyzes the pyruvoyl-dependent decarboxylation of aspartate to produce beta-alanine.
  Evidence for the pathway: by sequence model

Sub-pathway: (R)-pantothenate from (R)-pantoate and beta-alanine
Step 1 of 1: Pantothenate synthetase, gene panC (C8J_0274), UniProt A8FK86, EC 6.3.2.1
  (R)-pantoate + beta-alanine + ATP = (R)-pantothenate + AMP + diphosphate + H(+) [RHEA:10912]
  Location: Cytoplasm
  Function: Catalyzes the condensation of pantoate with beta-alanine in an ATP-dependent reaction via a pantoyl-adenylate intermediate.
  Evidence for the pathway: by sequence model
